Text mining of the figure suggests these Homo sapiens genes: PMF1

Caption: Proposed metabolic pathway of icariin in human intestine.
Paper: Icariin Metabolism by Human Intestinal Microflora. Hailong Wu, et al. Molecules. 2016 Sep;21(9):1158. PMC6273050, Figure 6
Pathway figure: Proposed metabolic pathway of icariin in human intestine
